Relations of Homo sapiens LINC01229 in Comparative Toxicogenomics Database, through Pathway Commons

LINC01229 is affected by S-(1,2-dichlorovinyl)-L-cysteine [PMID 35811015]; lipopolysaccharide [PMID 35811015]; propofol [PMID 35238236].